RHEA:61776: rebaudioside D + UDP-alpha-D-glucose = rebaudioside M + UDP + H(+)

Left side:
- rebaudioside D: CHEBI:145022; formula C50H80O28, charge 0; SMILES C=C1C[C@@]23CC[C@H]4[C@@](C)(CCC[C@@]4(C)C(=O)O[C@@H]4O[C@H](CO)[C@@H](O)[C@H](O)[C@H]4O[C@@H]4O[C@H](CO)[C@@H](O)[C@H](O)[C@H]4O)[C@@H]2CC[C@]1(O[C@@H]1O[C@H](CO)[C@@H](O)[C@H](O[C@@H]2O[C@H](CO)[C@@H](O)[C@H](O)[C@H]2O)[C@H]1O[C@@H]1O[C@H](CO)[C@@H](O)[C@H](O)[C@H]1O)C3
- UDP-alpha-D-glucose [UDP-α-D-glucose(2−)]: CHEBI:58885; formula C15H22N2O17P2, charge -2; SMILES O=c1ccn([C@@H]2O[C@H](COP(=O)([O-])OP(=O)([O-])O[C@H]3O[C@H](CO)[C@@H](O)[C@H](O)[C@H]3O)[C@@H](O)[C@H]2O)c(=O)[nH]1
Right side:
- rebaudioside M: CHEBI:145019; formula C56H90O33, charge 0; SMILES C=C1C[C@@]23CC[C@H]4[C@@](C)(CCC[C@@]4(C)C(=O)O[C@@H]4O[C@H](CO)[C@@H](O)[C@H](O[C@@H]5O[C@H](CO)[C@@H](O)[C@H](O)[C@H]5O)[C@H]4O[C@@H]4O[C@H](CO)[C@@H](O)[C@H](O)[C@H]4O)[C@@H]2CC[C@]1(O[C@@H]1O[C@H](CO)[C@@H](O)[C@H](O[C@@H]2O[C@H](CO)[C@@H](O)[C@H](O)[C@H]2O)[C@H]1O[C@@H]1O[C@H](CO)[C@@H](O)[C@H](O)[C@H]1O)C3
- UDP [UDP(3−)]: CHEBI:58223; formula C9H11N2O12P2, charge -3; SMILES O=c1ccn([C@@H]2O[C@H](COP(=O)([O-])OP(=O)([O-])[O-])[C@@H](O)[C@H]2O)c(=O)[nH]1
- H(+) [hydron]: CHEBI:15378; formula H, charge 1; SMILES [H+]
Reaction SMILES (left to right): [H][C@]12CC[C@]34CC(=C)[C@](O[C@@H]5O[C@H](CO)[C@@H](O)[C@H](O[C@@H]6O[C@H](CO)[C@@H](O)[C@H](O)[C@H]6O)[C@H]5O[C@@H]5O[C@H](CO)[C@@H](O)[C@H](O)[C@H]5O)(CC[C@@]3([H])[C@]1(C)CCC[C@@]2(C)C(=O)O[C@@H]1O[C@H](CO)[C@@H](O)[C@H](O)[C@H]1O[C@@H]1O[C@H](CO)[C@@H](O)[C@H](O)[C@H]1O)C4.O=C1C=CN([C@@H]2O[C@H](COP(=O)([O-])OP(=O)([O-])O[C@H]3O[C@H](CO)[C@@H](O)[C@H](O)[C@H]3O)[C@@H](O)[C@H]2O)C(=O)N1>>[H][C@]12CC[C@]34CC(=C)[C@](O[C@@H]5O[C@H](CO)[C@@H](O)[C@H](O[C@@H]6O[C@H](CO)[C@@H](O)[C@H](O)[C@H]6O)[C@H]5O[C@@H]5O[C@H](CO)[C@@H](O)[C@H](O)[C@H]5O)(CC[C@@]3([H])[C@]1(C)CCC[C@@]2(C)C(=O)O[C@@H]1O[C@H](CO)[C@@H](O)[C@H](O[C@@H]2O[C@H](CO)[C@@H](O)[C@H](O)[C@H]2O)[C@H]1O[C@@H]1O[C@H](CO)[C@@H](O)[C@H](O)[C@H]1O)C4.O=C1C=CN([C@@H]2O[C@H](COP(=O)([O-])OP(=O)([O-])[O-])[C@@H](O)[C@H]2O)C(=O)N1.[H+]
Status: approved, chemically balanced.

Enzymes curated in Swiss-Prot (1 proteins, 1 organisms):
- Stevia rebaudiana (Stevia) (Eupatorium rebaudianum): UGT76G1, UDP-glycosyltransferase 76G1 (Q6VAB4; physiological direction left-to-right; experimental; PMID:31324778)

Literature: PMID:31324778
